Relations of Homo sapiens DMGDH in Comparative Toxicogenomics Database, through Pathway Commons
This database curates links between chemicals and genes. Its gene-to-gene pairs are inferred by rule, often only because both genes are linked to the same chemical, so the cited papers may not show a direct effect.

DMGDH changes the state of BID [PMID 12432279, 23720494]; CASP8 [PMID 17970047, 23720494]; CASP9 [PMID 17339365, 23720494]; FADD [PMID 17970047, 23720494]; FAS [PMID 17970047, 23720494]; INS [PMID 23720494, 27920530]; SELENOP [PMID 23720494].
DMGDH controls production of Selenium [PMID 23720494].
DMGDH has its expression controlled by TGFB1 [PMID 30165855].
DMGDH is affected by 17beta-estradiol [PMID 30165855]; 2,2',4,4'-Tetrabromodiphenyl ether [PMID 19095052]; 2,3,7,8-tetrachlorodibenzodioxine [PMID 19770486, 20106945]; 2-palmitoylglycerol [PMID 37199045]; N(alpha)-methyl-L-tryptophan [PMID 31054353]; O-methyleugenol [PMID 32234424]; acrylamide [PMID 32763439]; aflatoxin B1 [PMID 19770486, 20106945, 27153756]; all-trans-retinoic acid [PMID 33167477]; benzo[a]pyrene [PMID 19770486, 32234424]; calcitriol [PMID 21592394]; cyclosporin A [PMID 19770486, 20106945, 23830897]; dicrotophos [PMID 28302478]; methotrexate [PMID 24449571]; paracetamol [PMID 22230336, 29067470]; perfluorononanoic acid [PMID 32588087]; perfluorooctanoic acid [PMID 36326898]; sodium arsenite [PMID 21925251, 29361514, 34032870]; sunitinib [PMID 31533062]; testosterone [PMID 21592394]; toluene [PMID 28245982]; troglitazone [PMID 25572481]; urethane [PMID 28818685]; valproic acid [PMID 29154799].